RDN18-2 (SGD:S000006483)
Organism: Saccharomyces cerevisiae S288C
Type: Gene Ontology causal activity model

Annotated activities:
- RDN18-2 acts in formation of translation preinitiation complex [PMID 18708582, PMID 20699223]
- RDN18-2 acts in cytoplasmic translation [PMID 18003936]
- RDN18-2 acts in maturation of SSU-rRNA from tricistronic rRNA transcript (SSU-rRNA, 5.8S rRNA, LSU-rRNA) [PMID 9211980]
- RDN18-2 acts in translational elongation [PMID 19029250]
- RDN18-2 acts in translation reinitiation [PMID 18708582]
- RDN18-2 has structural constituent of ribosome [PMID 10690410]
- RDN18-2 has translation elongation factor binding [PMID 19029250]
Other statements:
- RDN18-2 (part of cytosolic small ribosomal subunit) [PMID 11701127]